# byr4

Organism: Schizosaccharomyces pombe
Source: Gene Ontology annotations (PomBase)

Regulated targets (1):
- spg1 (SPAC1565.06c), GTPase Spg1: target of GTPase activator activity, direct assay, during or as part of negative regulation of septation initiation signaling, PMID 9742395

Regulator gene: SPAC222.10c, two-component GAP Byr4
